A compound

[Properties]
* Formula: C2H7N
* Exact mass: 45.0578
* Mol weight: 45.08

[Reactions]
* this compound + H2O + Electron-transferring flavoprotein <=> Methylamine + Formaldehyde + Reduced electron-transferring flavoprotein (R01588, EC 1.5.8.1)
* N,N-Dimethylformamide + H2O <=> this compound + Formate (R02509, EC 3.5.1.56)
* Trimethylamine + H2O + Electron-transferring flavoprotein <=> this compound + Formaldehyde + Reduced electron-transferring flavoprotein (R02511, EC 1.5.8.2)
* Trimethylamine N-oxide <=> this compound + Formaldehyde (R02512, EC 4.1.2.32)
* NG,NG-Dimethyl-L-arginine + H2O <=> this compound + L-Citrulline (R02513, EC 3.5.3.18)
* Citalopram + Oxygen + H2O <=> Citalopram aldehyde + this compound + Hydrogen peroxide (R08346, EC 1.4.3.4)
* Trimethylamine + Coenzyme M <=> 2-(Methylthio)ethanesulfonate + this compound (R09124, EC 2.1.1.247, 2.1.1.250)
* this compound + Coenzyme M <=> 2-(Methylthio)ethanesulfonate + Methylamine (R09999, EC 2.1.1.247, 2.1.1.249)
* this compound + Co(I) corrinoid protein <=> Methylamine + Methyl-Co(III) corrinoid protein (R10015, EC 2.1.1.249)
* Trimethylamine + Co(I) corrinoid protein <=> this compound + Methyl-Co(III) corrinoid protein (R10016, EC 2.1.1.250)
* this compound + NADPH + H+ + Oxygen <=> Methylamine + Formaldehyde + NADP+ + H2O (R11805, EC 1.14.13.238)

[Pathways]
* Methane metabolism (map00680)
* Metabolic pathways (map01100)
* Microbial metabolism in diverse environments (map01120)
* Carbon metabolism (map01200)

[Modules]
* Methanogenesis, methylamine/dimethylamine/trimethylamine => methane (M00563)

Name of this compound: Dimethylamine
KEGG compound C00543
Also called: (CH3)2NH

[Cross-references]
* CAS: 124-40-3
* PubChem: 3824
* ChEBI: 17170
* PDB-CCD: DMN[PDBj]
* J-GLOBAL: J2.933E
